SynGO synapse annotation of Itga3
GO-CAM causal activity model. Organism: Mus musculus.
Rationale: [Fig.2: "Laminin α5 Attenuates Dendritic Spine Structural Dynamics and Regulates Spine Head Size"] [Fig.3: "Loss of Laminin α5 from Excitatory Neurons Disrupts Hippocampal Synapses and Animal Behavior"] Fig.5: "Laminin α5 Interacts Functionally with Integrin α3 to Regulate Spine Density and Animal Behavior". Experimental description: - "Conditional allele Lama5 mice (Nguyen et al., 2005) ..." - Species of overexpressed Laminin alpha5 is not stated in the paper.
Gene products: Itga3

Annotated activities:
1. activity of Itga3 [PMID 29091766]
   part of: postsynapse organization (occurs in glutamatergic synapse (part of hippocampal formation)) [PMID 29091766]